Participants:
- 3',4',7-trihydroxyflavone [3',4'-dihydroxyflavone-7-olate]: CHEBI:192822; formula C15H9O5, charge -1; SMILES O=c1cc(-c2ccc(O)c(O)c2)oc2cc([O-])ccc12
- S-adenosyl-L-methionine [S-adenosyl-L-methionine zwitterion]: CHEBI:59789; formula C15H23N6O5S, charge 1; SMILES C[S+](CC[C@H]([NH3+])C(=O)[O-])C[C@H]1O[C@@H](n2cnc3c(N)ncnc32)[C@H](O)[C@@H]1O
- 4',7-dihydroxy-3'-methoxyflavone [4'-hydroxy-3'-methoxyflavone-7-olate]: CHEBI:192825; formula C16H11O5, charge -1; SMILES COc1cc(-c2cc(=O)c3ccc([O-])cc3o2)ccc1O
- S-adenosyl-L-homocysteine [S-adenosyl-L-homocysteine zwitterion]: CHEBI:57856; formula C14H20N6O5S, charge 0; SMILES Nc1ncnc2c1ncn2[C@@H]1O[C@H](CSCC[C@H]([NH3+])C(=O)[O-])[C@@H](O)[C@H]1O
- H(+) [hydron]: CHEBI:15378; formula H, charge 1; SMILES [H+]
Reaction SMILES (left to right): O=C1C=C(C2=CC(O)=C(O)C=C2)OC2=CC([O-])=CC=C12.C[S+](CC[C@H]([NH3+])C(=O)[O-])C[C@H]1O[C@@H](N2C=NC3=C2N=CN=C3N)[C@H](O)[C@@H]1O>>COC1=C(O)C=CC(C2=CC(=O)C3=CC=C([O-])C=C3O2)=C1.NC1=NC=NC2=C1N=CN2[C@@H]1O[C@H](CSCC[C@H]([NH3+])C(=O)[O-])[C@@H](O)[C@H]1O.[H+]
Status: approved, chemically balanced.

Enzymes curated in Swiss-Prot (1 proteins, 1 organisms):
- Ocimum basilicum (Sweet basil): PFOMT-1, Cation-dependent phenylpropanoid and flavonoid 8-O-methyltransferase 1 (S5DQS6; physiological direction left-to-right; experimental; PMID:23747095)

Literature: PMID:23747095

These participants make up RHEA:73499: 3',4',7-trihydroxyflavone + S-adenosyl-L-methionine = 4',7-dihydroxy-3'-methoxyflavone + S-adenosyl-L-homocysteine + H(+)
